A lipid-related gene of Arabidopsis thaliana (LIPID MAPS Proteome Database).

EC Number: 3.6.3.1
Catalytic Activity: ATP + H(2)O + phospholipid(Side 1) = ADP + phosphate + phospholipid(Side 2).
Function: Involved in transport of phospholipids. {ECO:0000305}.
Similarity: Belongs to the cation transport ATPase (P-type) (TC 3.A.3) family. Type IV subfamily. {ECO:0000305}.
Subcellular Location: Membrane; Multi-pass membrane protein.
Reactome pathways: Ion channel transport; Ion transport by P-type ATPases; Transmembrane transport of small molecules
GO function: ATP binding (IEA); cation-transporting ATPase activity (IEA); magnesium ion binding (IEA); phospholipid-translocating ATPase activity (IEA)
GO component: integral component of membrane (IEA)
Domains: ATPase_P-typ_transduc_dom_A; Cation_transp_P_typ_ATPase; HAD-like domain; P-type ATPase, cytoplasmic domain N; P-type ATPase, phosphorylation site; P-type ATPase, subfamily IV

This is AT3G13900, putative phospholipid-transporting ATPase 7 (Arabidopsis thaliana).